NreC - Staphylococcaceae
Staphylococcaceae, RegPrecise 3

Biological process: Nitrate and nitrite respiration
Effector: NreB, sensor histidine kinase (Nitrate, Nitrite)
Regulator family: OmpR
Regulator type: Transcription factor
Regulation mode: activator
Genomes: Staphylococcus aureus subsp. aureus N315 (12 genes); Staphylococcus epidermidis ATCC 12228 (11 genes); Staphylococcus haemolyticus JCSC1435 (11 genes); Staphylococcus carnosus subsp. carnosus TM300 (13 genes); Macrococcus caseolyticus JCSC5402 (12 genes); Staphylococcus capitis SK14 (12 genes)
Most common sites: ATTAGGACATTCCCTAAT, ATCAGGGAATTCCCTGAT, ATAAGGGAAAATCCTTAT, ATTAGGTGATTCCCTAAT, ATCAGGGTATGTCCTTAT, ATTAGGGAAATCCCCGAT

Regulated gene orthologs, most conserved first:
- nasD (assimilatory nitrite reductase, large subunit): 6 of 6 genomes (SA2188, SE1978, SH0651, Sca_1897, MCCL_1340, STACA0001_1077)
- nasE (assimilatory nitrite reductase, small subunit): 6 of 6 genomes (SA2187, SE1977, SH0652, Sca_1896, MCCL_1339, STACA0001_1078)
- nasF (uroporphyrin-III C-methyl transferase): 6 of 6 genomes (SA2186, SE1976, SH0653, Sca_1895, MCCL_1338, STACA0001_1079)
- narG (respiratory nitrate reductase alpha chain): 6 of 6 genomes (SA2185, SE1975, SH0654, Sca_1894, MCCL_0136, STACA0001_1080)
- narH (respiratory nitrate reductase beta chain): 6 of 6 genomes (SA2184, SE1974, SH0655, Sca_1893, MCCL_0137, STACA0001_1081)
- narJ (respiratory nitrate reductase molybdenum cofactor assembly chaperone): 6 of 6 genomes (SA2183, SE1973, SH0656, Sca_1892, MCCL_0138, STACA0001_1082)
- narI (respiratory nitrate reductase gamma chain): 6 of 6 genomes (SA2182, SE1972, SH0657, Sca_1891, MCCL_0139, STACA0001_1083)
- nreA (nitrate reduction control protein, certain function is unclear): 6 of 6 genomes (SA2181, SE1971, SH0658, Sca_1890, MCCL_0140, STACA0001_1084)
- nreB (nitrate respiration regulation two-component system, sensor histidine kinase): 6 of 6 genomes (SA2180, SE1970, SH0659, Sca_1889, MCCL_0141, STACA0001_1085)
- nreC (nitrate respiration regulation two-component system, response regulator): 6 of 6 genomes (SA2179, SE1969, SH0660, Sca_1888, MCCL_0142, STACA0001_1086)
- narK (nitrate-nitrite antiporter): 5 of 6 genomes (SA2176, SE1968, SH0661, Sca_1887, STACA0001_1087)
- nirR (conserved protein, iron chelatase like): 4 of 6 genomes (SA2189, Sca_1899, MCCL_1342, STACA0001_1076)
- sirA (syroheme synthase): 2 of 6 genomes (Sca_1898, MCCL_1341)
